Pathway: chorismate biosynthesis
Organism: Mycobacterium sp. (strain KMS)

Class: Metabolic intermediate biosynthesis

Sub-pathway: chorismate from D-erythrose 4-phosphate and phosphoenolpyruvate
Step 6 of 7: 3-phosphoshikimate 1-carboxyvinyltransferase, gene aroA (Mkms_1380), UniProt A1UCN4, EC 2.5.1.19
  3-phosphoshikimate + phosphoenolpyruvate => 5-O-(1-carboxyvinyl)-3-phosphoshikimate + phosphate [RHEA:21256]
  Location: Cytoplasm
  Function: Catalyzes the transfer of the enolpyruvyl moiety of phosphoenolpyruvate (PEP) to the 5-hydroxyl of shikimate-3-phosphate (S3P) to produce enolpyruvyl shikimate-3-phosphate and inorganic phosphate.
  Evidence for the pathway: by sequence model
Step 7 of 7: Chorismate synthase, gene aroC (Mkms_2399), UniProt A1UFI9, EC 4.2.3.5
  5-O-(1-carboxyvinyl)-3-phosphoshikimate = chorismate + phosphate [RHEA:21020]
  Cofactors: FMNH2
  Function: Catalyzes the anti-1,4-elimination of the C-3 phosphate and the C-6 proR hydrogen from 5-enolpyruvylshikimate-3-phosphate (EPSP) to yield chorismate, which is the branch point compound that serves as the starting substrate for the three terminal pathways of aromatic amino acid biosynthesis. This reaction introduces a second double bond into the aromatic ring system.
  Evidence for the pathway: by sequence model
